Scheme of the enterobactin biosynthesis pathway based on previous work (, , ) with the proposed role played by EntH: EntH removes wrongly charged molecules from the ArCP domain of EntB, thus preventing the blocking of the biosynthesis pathway
The Hotdog Thioesterase EntH (YbdB) Plays a Role In Vivo in Optimal Enterobactin Biosynthesis by Interacting with the ArCP Domain of EntB . Damien Leduc, et al. J Bacteriol. 2007 Oct;189(19):7112-7126. PMC2045218, FIG. 8

Scheme of the enterobactin biosynthesis pathway based on previous work (, , ) with the proposed role played by EntH: EntH removes wrongly charged molecules from the ArCP domain of EntB, thus preventing the blocking of the biosynthesis pathway. ser, l-serine. R represents the molecule attached to the Ppant group on EntF during the three cycles required for the full synthesis of enterobactin. The hatched box represents the Ppant group.

Text mining of the figure suggests these Homo sapiens genes: NT5E, MFAP1, ARMC1, CLINT1
